phosphatidylcholine resynthesis via glycerophosphocholine

Source: MetaCyc pathway diagram

Processes:
1. a 1,2-diacyl-sn-glycerol + CDP-choline <=> CMP + H+ + a phosphatidylcholine
   catalysed by: cholinephosphotransferase 1 (needs or is activated by a phospholipid, Mg2+) (inhibited by octyl β-D-glucopyranoside, CMP, decylglucoside); hCEPT1 [endoplasmic reticulum membrane]; CDP-choline:1,2-diacylglycerol cholinephosphotransferase (inhibited by CDP-choline, CDP-ethanolamine); aminoalcoholphosphotransferase (inhibited by Ca2+, CMP); TDE_0021; CDP-choline:1,2-diacylglycerol cholinephosphotransferase; aminoalcoholphosphotransferase (inhibited by CMP, Ca2+)
2. a phosphatidylcholine + 2 H2O => 2 a carboxylate + sn-glycero-3-phosphocholine + 2 H+
   catalysed by: YML059C [endoplasmic reticulum membrane]
3. H2O + sn-glycero-3-phosphocholine => H+ + choline + sn-glycerol 3-phosphate
   catalysed by: YPL110C

Identifier: PWY-7367
